Possible Homo sapiens genes, matched automatically to the figure's text: CDH5, CTNNB1, CFL1

Caption: Interaction of antagonists with Wnt5A/Ryk signalling in vascular endothelial cells. a Wnt5A binds to the Ryk receptor by interaction with its WIF domain, inducing downstream activation of the ROCK/LIMK/CFL pathway. Phosphorylated CFL is inactivated and allows formation of actin stress fibers (f-actin), that can interact with adherens junction protein β-catenin and tears VE-cadherin junctions apart. As a result, endothelial monolayer permeability is increased. b In the presence of the Wnt antagonist secreted Frizzled-related peptide (sFRP) that covers the Wnt5A binding site for the cysteine-rich domain of Frizzled receptors, interaction of Wnt5A with Ryk is still unaffected. c In the presence of the Wnt antagonist WIF1 (WIF) that covers the Wnt5A binding site interacting with Ryk receptor’s WIF domain, Wnt5A/Ryk interaction is blocked, and downstream signalling is not transduced. CFL1 remains active and restricts f-actin formation. Actin remains mainly in the globular form (g-actin), that does not interact with adherens junction proteins
Paper: WIF1 prevents Wnt5A mediated LIMK/CFL phosphorylation and adherens junction disruption in human vascular endothelial cells. Tom Skaria, et al. J Inflamm (Lond). 2017;14:10. PMC5437570, F3
Pathway figure: Interaction of antagonists with Wnt5A/Ryk signalling in vascular endothelial cells
